Reaction: diphosphate + N-adenylyl-L-phenylalanine = H(+) + ATP + L-phenylalanine
Mass and charge balanced.
Compounds:
- diphosphate (MNXM11; chebi:33019), HO7P2, charge -3, SMILES [H]OP(=O)([O-])OP(=O)([O-])[O-]
- N-adenylyl-L-phenylalanine (MNXM4717; chebi:17648), C19H23N6O8P, charge 0, SMILES NC1=C2N=CN([C@@H]3O[C@H](COP(=O)(O)N[C@@H](CC4=CC=CC=C4)C(=O)O)[C@@H](O)[C@H]3O)C2=NC=N1
- H(+) (MNXM1; mnx:PROTON), H, charge 1, SMILES [H+]
- ATP (MNXM3; chebi:30616), C10H12N5O13P3, charge -4, SMILES NC1=NC=NC2=C1N=CN2[C@@H]1O[C@H](COP(=O)([O-])OP(=O)([O-])OP(=O)([O-])[O-])[C@@H](O)[C@H]1O
- L-phenylalanine (MNXM741664; chebi:58095), C9H11NO2, charge 0, SMILES [NH3+][C@@H](CC1=CC=CC=C1)C(=O)[O-]

The same reaction in each source database:
- ModelSEED: ATP + L-Phenylalanine = PPi + 2 H+ + N-Adenylyl-L-phenylalanine

Names: ATP:L-phenylalanine adenylyltransferase; L-phenylalanine adenylyltransferase; R00687; phenylalanine adenylyltransferase
EC numbers: 2.7.7.54 (Transferred entry: 6.3.2.40)
Source identifiers: ModelSEED rxn00486
MetaNetX MNXR125908
